Pathway figure: Overall impact of ethanol stress on C
Paper: Development of a core Clostridium thermocellum kinetic metabolic model consistent with multiple genetic perturbations. Satyakam Dash, et al. Biotechnol Biofuels. 2017;10:108. PMC5414155, Fig. 7
Possible Homo sapiens genes, matched automatically to the figure's text: GIP, GLUL, KIF7, MALL

Caption: Overall impact of ethanol stress on C. thermocellum metabolism. a Affected pathway fluxes and metabolite concentrations under ethanol stress condition. The numbers represent the flux values (mol/mol cellobiose) normalized to cellobiose uptake (except for those in brackets represent concentration change) for the wild-type (gray color) to ammonia-limited (green or red color representing up- or downregulation, respectively) conditions. All fluxes were normalized to cellobiose uptake. b Comparison of model-predicted cytosolic concentration changes with the experimentally measured values
